Pathway figure: BMP signaling in germ cells across the Metazoa
Paper: BMP signaling is required for the generation of primordial germ cells in an insect. Seth Donoughe, et al. Proc Natl Acad Sci U S A. 2014 Mar 18;111(11):4133-4138. PMC3964053, Fig. 4
Possible Homo sapiens genes, matched automatically to the figure's text: PGC, GSC, BMPR2, SMAD5, SMAD1, SMAD4, PRDM14

Caption: BMP signaling in germ cells across the Metazoa. (A) Hypothetical model for BMP pathway function in cricket and mouse PGCs. Homologous proteins are shown in the same color. Black outlines indicate molecules whose role in germ cells has been tested experimentally through knockdown or knockout experiments; dotted black outline of Gb-Dpp orthologs indicates a potentially minimal or absent requirement in PGC specification. Ligand–receptor interactions are schematized only, as the specific interactions are unknown for both systems. (B) Phylogenetic distribution of animals for which expression (white circles) or functional (black circles) data suggest that BMP signaling is involved in some aspect of germ cell development (SI Appendix): ESC, conversion of embryonic stem cells to germ cells; GG, gametogenesis; GSCs, germ-line stem cells; iPSC, conversion of induced pluripotent stem cells to germ cells; PGCs, primordial germ cells. Red text indicates animals for which functional data support a role for BMP signaling in PCG specification; these data could support a hypothesis of convergent evolution of BMP-based germ cell formation in two or more bilaterian clades. Red diamond indicates the hypothesis of an ancestral role for BMP signaling in bilaterian PGC formation.
